Compound: Poly(D-galactosamine)
KEGG compound C03168

## Properties
  Formula: (C6H11NO5)n

## Cross-references
  PubChem: 6051
